R-3-hydroxyarachidoyl-ACPs (cpd28025) in ModelSEED biochemistry

formula C34H64N3O10PR2S, charge 0; SMILES *[NH2+][C@@H](COP(=O)([O-])OCC(C)(C)[C@@H](O)C(=O)NCCC(=O)NCCSC(=O)C[C@H](O)CCCCCCCCCCCCCCCCC)C(*)=O

Synonyms: (3R-hydroxyeicosanoylpantetheine)-L-serine(1-) residue; O-(S-3R-hydroxyeicosanoylpantetheine-4'-phosphoryl)-L-serine residue; O-(S-3R-hydroxyeicosanoylpantetheine-4'-phosphoryl)-L-serine(1-); O-(S-3R-hydroxyicosanoylpantetheine-4'-phosphoryl)-L-serine(1-); O-[S-(3R)-hydroxyeicosanoylpantetheine-4-phosphoryl]serine(1-) residue; O-[S-(3R-hydroxyicosanoylpantetheine)-4'-phosphoryl]-L-serine(1-) residue; a (3R)-3-hydroxyarachidoyl-[acp]; a (3R)-3-hydroxyicosanoyl-[acp]

MetaCyc R-3-hydroxyarachidoyl-ACPs; ChEBI 83441

Formed in:
- NADPH + H+ + 3-oxo-arachidoyl-ACPs <=> NADP + R-3-hydroxyarachidoyl-ACPs (rxn26630, EC 2.3.1.-)
Consumed in:
- R-3-hydroxyarachidoyl-ACPs <=> H2O + a trans-eicos-2-enoyl-[acp] (rxn26623, EC 2.3.1.-)